Relations of Homo sapiens PRSS2 in Comparative Toxicogenomics Database, through Pathway Commons
This database curates links between chemicals and genes. Its gene-to-gene pairs are inferred by rule, often only because both genes are linked to the same chemical, so the cited papers may not show a direct effect.

PRSS2 has its expression controlled by NOG [PMID 27188386].
PRSS2 is affected by 17beta-estradiol [PMID 23019147]; 5-fluorouracil [PMID 16584549]; Arsenic [PMID 32525701]; Arsenic Trioxide [PMID 28786057]; aflatoxin B1 [PMID 27153756]; all-trans-retinoic acid [PMID 23830798]; atrazine [PMID 22378314]; bortezomib [PMID 20977926]; butanal [PMID 26079696]; cobalt dichloride [PMID 22941251]; dorsomorphin [PMID 27188386]; fonofos [PMID 22847954]; hydroquinone O-beta-D-glucopyranoside [PMID 17103032]; mercury dibromide [PMID 27188386]; nickel atom [PMID 14575637, 25583101]; parathion [PMID 22847954]; phenylmercury acetate [PMID 26272509, 27188386]; silicon dioxide [PMID 25895662]; temozolomide [PMID 31758290]; terbufos [PMID 22847954]; trichostatin A [PMID 14575637]; vandetanib [PMID 16052530].